Class: transporter

Members:
1. Glycerol-3-phosphate transporter: SLC37A1 (solute carrier family 37 member 1)
2. Sugar phosphate exchanger 2: SLC37A2 (solute carrier family 37 member 2)
3. Sugar phosphate exchanger 3: SLC37A3 (solute carrier family 37 member 3)
4. Glucose-6-phosphate transporter: SLC37A4 (solute carrier family 37 member 4)

Target family: SLC37 family of phosphosugar/phosphate exchangers